Organism: Mus musculus

Ligands in cell-cell communication lists:
Fstl1 (Follistatin-related protein 1): listed by ConnectomeDB2025, LIANA mouse consensus, Yuzwa 2016; inferred from the human pair; PMID 20054002

Receptor: Dip2a
Protein name: Disco-interacting protein 2 homolog A